OptFlux repository model AraGEM: Urea cycle and metabolism of amino groups
Organism: Arabidopsis thaliana
22 reactions and 18 genes.

reaction | equation | compartment | EC | gene rule | PMID
R00243_m: glutamate dehydrogenase, putative, mitochondrial | L-Glutamate_m + NAD+ + H2O_m -> 2-Oxoglutarate_m + NH3_m + NADH + H+_m | mitochondrion | 1.4.1.2, 1.4.1.4 | AT1G51720 | -
R00669_c: aminoacylase, putative / N-acyl-L-amino-acid amidohydrolase, putative | N-Acetylornithine + H2O_c -> Acetate_c + L-Ornithine_c | cytosol | 3.5.1.14, 3.5.1.16 | AT1G44180 or AT1G44820 or AT4G17830 | -
R00551_c: arginase, putative | L-Arginine + H2O_c <-> L-Ornithine_c + Urea | cytosol | 3.5.3.1 | ARGAH1 [AT4G08900] | -
R00667_c: ornithine--oxo-acid aminotransferase (ornithine aminotransferase/ornithine ketoacid aminotransferase), putative | L-Ornithine_c + 2-Oxoglutarate_c <-> L-Glutamate 5-semialdehyde + L-Glutamate_c | cytosol | 2.6.1.13 | - | -
R03313_c: delta 1-pyrroline-5-carboxylate synthetase A / P5CS A (P5CS1) | L-Glutamate 5-semialdehyde + Orthophosphate_c + NADP+ <-> L-Glutamyl 5-phosphate + NADPH + H+_c | cytosol | 1.2.1.41 | P5CS2 [AT3G55610] | -
R01248_c: pyrroline-5-carboxylate reductase | L-Proline + NAD+ <-> (S)-1-Pyrroline-5-carboxylate + NADH + H+_c | cytosol | 1.5.1.2 | P5CR [AT5G14800] | -
R03443_c: semialdehyde dehydrogenase family protein | N-Acetyl-L-glutamate 5-semialdehyde + Orthophosphate_c + NADP+ <-> N-Acetyl-L-glutamate 5-phosphate + NADPH + H+_c | cytosol | 1.2.1.38 | - | -
R00239_c: delta 1-pyrroline-5-carboxylate synthetase A / P5CS A (P5CS1) | ATP_c + L-Glutamate_c -> ADP_c + L-Glutamyl 5-phosphate | cytosol | 1.2.1.41 | P5CS2 [AT3G55610] | -
R00149_c: Carbon-dioxide:ammonia ligase | 2 ATP_c + NH3_c + CO2_c + H2O_c <-> 2 ADP_c + Orthophosphate_c + Carbamoyl phosphate | cytosol | 6.3.4.16 | CARB [AT1G29900] | -
R01398_c: ornithine carbamoyltransferase, chloroplast / ornithine transcarbamylase / OTCase (OTC) | Carbamoyl phosphate + L-Ornithine_c <-> Orthophosphate_c + L-Citrulline_c | cytosol | 2.1.3.3 | OTC [AT1G75330] | - Closed in the default model.
R01954_c: arginosuccinate synthase family | ATP_c + L-Citrulline_c + L-Aspartate_c <-> AMP_c + Pyrophosphate_c + N-(L-Arginino)succinate | cytosol | 6.3.4.5 | AT4G24830 | -
R01086_c: argininosuccinate lyase (AtArgH) | N-(L-Arginino)succinate <-> Fumarate + L-Arginine | cytosol | 4.3.2.1 | AT5G10920 | -
R00243_c: glutamate dehydrogenase, putative | L-Glutamate_c + NAD+ + H2O_c -> 2-Oxoglutarate_c + NH3_c + NADH + H+_c | cytosol | 1.4.1.2, 1.4.1.3 | GDH3 [AT3G03910] or GDH2 [AT5G07440] or GDH1 [AT5G18170] | -
R02283_c: acetylornithine aminotransferase, mitochondrial, putative / acetylornithine transaminase, putative / AOTA, putative / ACOAT, putative | N-Acetylornithine + 2-Oxoglutarate_c <-> N-Acetyl-L-glutamate 5-semialdehyde + L-Glutamate_c | cytosol | 2.6.1.11 | - | -
R00259_c: arginine biosynthesis protein ArgJ family | Acetyl-CoA + L-Glutamate_c -> CoA_c + N-Acetyl-L-glutamate | cytosol | 2.3.1.35 | AT2G37500 | -
R02282_c: arginine biosynthesis protein ArgJ family | N-Acetylornithine + L-Glutamate_c <-> L-Ornithine_c + N-Acetyl-L-glutamate | cytosol | 2.3.1.35 | AT2G37500 | -
R02649_c: aspartate/glutamate/uridylate kinase family protein | ATP_c + N-Acetyl-L-glutamate -> ADP_c + N-Acetyl-L-glutamate 5-phosphate | cytosol | 2.7.2.8 | NAGK [AT3G57560] | -
R00131_c: urease, putative / urea amidohydrolase, putative | Urea + H2O_c -> CO2_c + 2 NH3_c | cytosol | 3.5.1.5 | - | -
R01398_m: ornithine carbamoyltransferase, chloroplast / ornithine transcarbamylase / OTCase (OTC) | Carbamoyl phosphate + L-Ornithine_m <-> Orthophosphate_m + L-Citrulline_m | mitochondrion | 2.1.3.3 | OTC [AT1G75330] | -
R01920_c: spermidine synthase 1 (SPDSYN1) / putrescine aminopropyltransferase 1 | S-Adenosylmethioninamine + Putrescine -> 5'-Methylthioadenosine + Spermidine | cytosol | 2.5.1.16 | SPDS1 [AT1G23820] or SPDS2 [AT1G70310] | -
R00149_p: Carbon-dioxide:ammonia ligase | 2 ATP_p + NH3_p + CO2_p + H2O_p <-> 2 ADP_p + Orthophosphate_p + Carbamoyl phosphate | plastid | 6.3.4.16 | CARB [AT1G29900] | - Closed in the default model.
R01398_p: ornithine carbamoyltransferase, chloroplast / ornithine transcarbamylase / OTCase (OTC) | Carbamoyl phosphate + L-Ornithine_p <-> Orthophosphate_p + L-Citrulline_p | plastid | 2.1.3.3 | OTC [AT1G75330] | -